Text mining of the figure suggests these Homo sapiens genes: LAMA4, MAPK8, MAPK9, MAPK10, EPHB2, MAPK1, MAPK3, CRK, MAPK14, AIMP2, GRAP2, AHSA1, POLDIP2, MAPK11, MAPK12, MAPK13, SGSM3, MAK, ALPK3, BAX, BCL2, TP53, TP63, TP73

Caption: The potential mechanism of downregulated LAMA4 inhibiting oxidative stress-induced apoptosis of RGCs in glaucoma by suppressing the MAPK signaling pathway. When RGCs showed oxidative stress in glaucoma, LAMA4 was upregulated, thus activating the MAPK signaling pathway and transcription factor p53 and promoted cell apoptosis. While silenced LAMA4 could reverse the above effect. LAMA4, laminin α4; RGC, retinal ganglion cell; MAPK, mitogen-activated protein kinase.
Paper: Down-regulated LAMA4 inhibits oxidative stress-induced apoptosis of retinal ganglion cells through the MAPK signaling pathway in rats with glaucoma. Chong Wang, et al. Cell Cycle. 2019;18(9):932-948. PMC6527270, F10
Pathway figure: Potential mechanism of downregulated LAMA4 inhibiting oxidative stress-induced apoptosis of RGCs in glaucoma by suppressing the MAPK signaling pathway
